SynGO synapse annotation of Slc4a8
Organism: Mus musculus
Type: Gene Ontology causal activity model
Rationale: Figure 3: Slc4a8 is important for the regulation of pHi in hippocampal neurons. Figure 4, 5: Altered excitability of CA1 pyramidal cells in the absence of Slc4a8. Figure 6: Slc4a8 modulates presynaptic vesicle release. "To finally pinpoint the defect of glutamatergic transmission in KO mice to the presynapse, vesicle release upon field stimulation was subsequently quantified by measuring bouton destaining in FM1-43-labeled cultured hippocampal neurons (Fig. 6A,B). No difference was observed in baseline punctual intensity (...). However, destaining, and hence synaptic vesicle release, upon repetitive stimulation was significantly diminished in KO cultures after ~900 action potentials (...). Following extensive stimulation with >1500 action potentials, this difference disappeared (...). ... These findings could be corroborated electrophysiologically: normalized evoked EPSC amplitudes decreased more rapidly per stimulus upon application of the open-channel NMDA receptor blocker MK-801 in WT compared with KO slices (Fig. 6C). The blocking rate of NMDA receptor-mediated EPSCs was significantly delayed in KO slices (...) compared with WT (...), whereas the input/output relationship of evoked NMDA current density did not differ between genotypes at all stimulus intensities tested (...)." authors conclude: "Together, these experiments show that deletion of Slc4a8 results in a reduction of the number of released glutamatergic vesicles, although the pool of releasable vesicles appears to be unchanged (Fig. 6D).". Experimental description: M&M: "For immunohistochemistry, brains of 6- to 8-week-old wild-type (WT) and KO mice were ..." antibody: polyclonal rabbit Slc4a8 antibody (Leviel et al., 2010). PMID:20389022 Figure 1: validation of the Slc4a8 antibody using westernblot of wildtype and knockout mouse brains.
Gene products: Slc4a8

Annotated activities:
1. activity of Slc4a8 [cell-based assay, genetically encoded fluorescent electrophysiology assay, knockout, patch-clamp recording, pharmacological assay: PMID 21593314]
   part of: regulation of synaptic vesicle exocytosis (occurs in glutamatergic synapse (part of hippocampal formation)) [PMID 21593314]